Automatic matches of the figure's words to Homo sapiens gene names (unchecked): PEPC, MDH2, SI

Caption: The organic acid biosynthetic pathway Enzyme names are shown along with their expression patterns at various stages. Grids represent the expression patterns of genes shown as FPKM values: S1, S2, S3, S4, and S5, left to right. NAD-ME, NAD-malic enzyme; NAD-MDH, NAD-malate dehydrogenase; PEPCK, phosphoenolpyruvate carboxykinase; VHA, V-type ATPase; PEPC, phosphoenolpyruvate carboxylase; PK, pyruvate kinase; tDT, tonoplast dicarboxylate transporter.
Paper: Organic acid metabolism in Chinese dwarf cherry [Cerasus humilis (Bge.) Sok.] is controlled by a complex gene regulatory network. Caizhen Guo, et al. Front Plant Sci. 2022;13:982112. PMC9491322, F10
Pathway figure: Organic acid metabolism in Chinese dwarf cherry [Cerasus humilis (Bge.) Sok.] is controlled by a complex gene regulatory network
